Pathway figure: Human Milk Oligosaccharides in Maternal Serum Respond to Oral Glucose Load and Are Associated with Insulin Sensitivity
Paper: Human Milk Oligosaccharides in Maternal Serum Respond to Oral Glucose Load and Are Associated with Insulin Sensitivity. Marie-Therese Weiser-Fuchs, et al. Nutrients. 2023 Sep;15(18):4042. PMC10534497, F4

Caption: Proposed model of HMO regulation by glucose availability. According to our hypothesis, two scenarios contribute to the transient rise in 3′SL: Plasma glucose levels are elevated due to the 75 g glucose uptake in the OGTT (blue arrow), and individuals with generally decreased insulin sensitivity (diabetogenic profile) have subclinically increased basal glucose availability (red arrow). (1) Liu et al. showed that increased availability of glucose leads to an increased expression of β-1,4-galactosyltransferase (B1,4GalT), leading to the increased production of lactose []; however, as described by Neville et al., lactose production is independent of the short-term glucose availability in humans []. Considering these facts, we speculate that elevated lactose levels are predominantly observed in the case of decreased insulin sensitivity (red arrow), with elevated basal glucose levels. (2) Similarly, the hexosamine biosynthetic pathway (HBP) depends on glucose availability as described by Chari et al. []. Higher glucose availability leads to higher flux through the HBP, leading to higher CMP-NeuAc5 sialic acid donor substrate. (3) Ultimately, the sialyltransferase activity (ST3Gal1) was shown to be enhanced under high glucose concentrations [] which could further contribute to the observed rise in 3′SL. The additive effect of altered insulin sensitivity through this hypothetic regulatory pathway would explain the observed differences in 3′SL between the clusters. The proposed pathways for HMO synthesis are located in the lactocytes of the mammary gland; however, HBP can also be activated in other peripheral tissues.
